Linoleic acid metabolic process (Mouse)
GO-CAM causal activity model. Organism: Mus musculus.

Activities in causal order:
1. long-chain fatty acid-CoA ligase activity, enabled by Acsl1 [mutant phenotype: PMID 34813948]
   ATP(4-) + coenzyme A(4-) + linoleate => linoleoyl-CoA + diphosphate(3-) + adenosine 5'-monophosphate(2-) [PMID 34813948]
   occurs in: endoplasmic reticulum membrane [PMID 33152322]
   part of: fatty acid biosynthetic process (primary output (4Z,7Z,10Z,13Z,16Z)-docosa-4,7,10,13,16-pentaenoic acid; primary input linoleate) [PMID 34813948]
   provides input for step 2 (Fads2 acyl-CoA 6-desaturase activity)
2. acyl-CoA 6-desaturase activity, enabled by Fads2 [mutant phenotype: PMID 19172737]
   dioxygen + linoleoyl-CoA + NADH(2-) => water + gamma-linolenoyl-CoA + NAD(1-)
   occurs in: endoplasmic reticulum membrane [PMID 19351970]
   part of: fatty acid biosynthetic process (primary output (4Z,7Z,10Z,13Z,16Z)-docosa-4,7,10,13,16-pentaenoic acid; primary input linoleate) [PMID 19172737, PMID 32272092]
   provides input for step 3 (Elovl5 fatty acid elongase activity)
3. fatty acid elongase activity, enabled by Elovl5 [mutant phenotype: PMID 18838740]
   gamma-linolenoyl-CoA + NADPH + malonyl-CoA(5-) => water + carbon dioxide + NADP(+) + all-cis-icosa-8,11,14-trienoyl-CoA + coenzyme A(4-)
   occurs in: endoplasmic reticulum membrane [PMID 18838740]
   part of: fatty acid biosynthetic process (primary output (4Z,7Z,10Z,13Z,16Z)-docosa-4,7,10,13,16-pentaenoic acid; primary input linoleate) [PMID 18838740, PMID 35933444]
   provides input for step 4 (Fads1 omega-6 fatty acid desaturase activity)
4. omega-6 fatty acid desaturase activity, enabled by Fads1 [mutant phenotype: PMID 22534642]
   dioxygen + all-cis-icosa-8,11,14-trienoyl-CoA + NADH(2-) => water + arachidonoyl-CoA(4-) + NAD(1-)
   occurs in: endoplasmic reticulum membrane [PMID 6207773]
   part of: fatty acid biosynthetic process (primary output (4Z,7Z,10Z,13Z,16Z)-docosa-4,7,10,13,16-pentaenoic acid; primary input linoleate) [PMID 22534642]
   provides input for step 5 (Elovl2 fatty acid elongase activity)
5. fatty acid elongase activity, enabled by Elovl2 [direct assay: PMID 12371743]
   NADPH + arachidonoyl-CoA(4-) + malonyl-CoA(5-) => water + carbon dioxide + coenzyme A(4-) + (7Z,10Z,13Z,16Z)-docosatetraenoyl-CoA
   occurs in: endoplasmic reticulum membrane [PMID 38725284]
   part of: fatty acid biosynthetic process (primary output (4Z,7Z,10Z,13Z,16Z)-docosa-4,7,10,13,16-pentaenoic acid; primary input linoleate) [PMID 12371743]
   provides input for step 6 (Elovl2 fatty acid elongase activity)
6. fatty acid elongase activity, enabled by Elovl2 [direct assay: PMID 12371743]
   NADPH + malonyl-CoA(5-) + (7Z,10Z,13Z,16Z)-docosatetraenoyl-CoA => water + carbon dioxide + coenzyme A(4-) + (9Z,12Z,15Z,18Z)-tetracosatetraenoyl-CoA
   occurs in: endoplasmic reticulum membrane [PMID 38725284]
   part of: fatty acid biosynthetic process (primary output (4Z,7Z,10Z,13Z,16Z)-docosa-4,7,10,13,16-pentaenoic acid; primary input linoleate) [PMID 12371743]
   provides input for step 7 (Fads2 acyl-CoA desaturase activity)
7. acyl-CoA desaturase activity, enabled by Fads2 [mutant phenotype: PMID 19351970]
   dioxygen + NADH(2-) + (9Z,12Z,15Z,18Z)-tetracosatetraenoyl-CoA => water + NAD(1-) + (6Z,9Z,12Z,15Z,18Z)-tetracosapentaenoyl-CoA
   occurs in: endoplasmic reticulum membrane [PMID 19351970]
   part of: fatty acid biosynthetic process (primary output (4Z,7Z,10Z,13Z,16Z)-docosa-4,7,10,13,16-pentaenoic acid; primary input linoleate) [PMID 19351970]
   is causally upstream of step 9 (Abcd2 long-chain fatty acid transmembrane transporter activity); step 8 (Abcd1 long-chain fatty acid transmembrane transporter activity)
8. long-chain fatty acid transmembrane transporter activity, enabled by Abcd1 [genetic interaction: PMID 16223892]
   ends in: peroxisomal matrix
   occurs in: peroxisomal membrane [PMID 35681537]
   part of: fatty acid biosynthetic process (primary output (4Z,7Z,10Z,13Z,16Z)-docosa-4,7,10,13,16-pentaenoic acid; primary input linoleate) [PMID 16223892]
   primary input: (6Z,9Z,12Z,15Z,18Z)-tetracosapentaenoyl-CoA
   starts from: endoplasmic reticulum lumen
   is causally upstream of step 10 (fatty acid beta-oxidation)
9. long-chain fatty acid transmembrane transporter activity, enabled by Abcd2 [genetic interaction, sequence orthology: PMID 16223892, PMID 21145416]
   ends in: peroxisomal matrix
   occurs in: peroxisomal membrane [PMID 8577752]
   part of: fatty acid biosynthetic process (primary output (4Z,7Z,10Z,13Z,16Z)-docosa-4,7,10,13,16-pentaenoic acid; primary input linoleate) [PMID 16223892]
   primary input: (6Z,9Z,12Z,15Z,18Z)-tetracosapentaenoyl-CoA
   starts from: endoplasmic reticulum lumen
   is causally upstream of step 10 (fatty acid beta-oxidation)
10. fatty acid beta-oxidation
   (6Z,9Z,12Z,15Z,18Z)-tetracosapentaenoyl-CoA => (4Z,7Z,10Z,13Z,16Z)-docosa-4,7,10,13,16-pentaenoic acid
   part of: fatty acid biosynthetic process (primary output (4Z,7Z,10Z,13Z,16Z)-docosa-4,7,10,13,16-pentaenoic acid; primary input linoleate)
   is causally upstream of step 11 (transporter activity)
11. transporter activity
   ends in: endoplasmic reticulum lumen
   part of: fatty acid biosynthetic process (primary output (4Z,7Z,10Z,13Z,16Z)-docosa-4,7,10,13,16-pentaenoic acid; primary input linoleate)
   primary input: (4Z,7Z,10Z,13Z,16Z)-docosa-4,7,10,13,16-pentaenoic acid
   starts from: peroxisomal matrix

Gene products: Abcd1, Abcd2, Acsl1, Elovl2, Elovl5, Fads1, Fads2